Organism: Homo sapiens

Ligands in cell-cell communication lists:
C3 (Complement C3): listed by Baccin 2019 (via LIANA), CellTalkDB, Cellinker (via LIANA), LIANA consensus, LRdb, NicheNet v2, OmniPath ligrecextra, Ramilowski 2015, connectomeDB2020, iTALK; secreted ligand; literature supported; PMID 15454921
HLA-DRA (HLA class II histocompatibility antigen, DR alpha chain): listed by Cellinker (via LIANA), NicheNet v2
HLA-DRB1 (HLA class II histocompatibility antigen, DRB1 beta chain): listed by Cellinker (via LIANA), NicheNet v2

Receptor: CD19
Protein name: B-lymphocyte antigen CD19